(Glc)3 (GlcNAc)2 (Man)6
KEGG glycan G04686

[Properties]
Mass: 1883.7
Composition: (Glc)3 (GlcNAc)2 (Man)6

[Cross-references]
CCSD
GlyTouCan: G90054TK
JCGGDB: JCGG-STR011130
